Dopamine
Murinae, Comparative Toxicogenomics Database, MeSH D004298

Effects on cell and tissue processes:
- [1-Methyl-4-phenylpyridinium results in increased positive regulation of neuron death] which results in decreased abundance of Dopamine, in Mesencephalon, Dopaminergic Neurons, Cells, Cultured (PMID 31351185)
